MNXR130591: reaction in the MetaNetX namespace

Reaction: Unknown + NADP(+) = 3beta-hydroxy-5alpha-androstan-17-one + NADPH
Not balanced or not checked.
EC numbers: 1.1.1

The same reaction in each source database:
- SABIO-RK 11554: H+ + NADPH + Epiandrosterone = Unknown + NADP+
